Text mining of the figure suggests these Homo sapiens genes: PRKCA, PRKCZ, KRIT1, PRKCB, NMUR1, RHOA, PRKCQ, PRKD3, KLRB1, PRKCD, MAPK1, PRKCG, PRKCI, MAPK3, PRKCH, SLC25A16, PRKCE, PPP1R12A

Caption: Regulation of lymphatic muscle contraction occurs primarily through phosphorylation of the 20-kDa regulatory myosin light chain (MLC20), which is regulated by the relative activities of MLC kinase (MLCK) and MLC phosphatase (MLCP). Increased levels of cytosolic Ca2+ presumably initiate lymphatic muscle contraction by binding to the universal intracellular Ca2+ receptor protein, calmodulin (CaM). This complex activates the catalytic subunit of myosin light-chain kinase (MLCK). In turn, MLCK phosphorylates MLC20, leading to contraction. MLC20 phosphorylation is reversed by MLC phosphatase (MLCP) that results in muscle relaxation. Phosphorylation of the MLCP subunit MYPT1 inactivates it, leading to sustained muscle contraction. Two important signaling pathways involved in modulating the Ca2+ sensitivity of the smooth muscle contractile apparatus in response to agonist stimulation are Rho-associated kinase (ROCK) and protein kinase C (PKC). Agonist stimulation activates the G-protein coupled receptors that activate the small GTPase RhoA and its downstream effector Rho-kinase (ROCK). This pathway, as well as phorbol esters, also activates PKC. Both ROCK and PKC may potentially increase MLC20 phosphorylation by activation of MLCP and subsequent inhibition of its activity. Application of ROCK inhibitor Y-27632 results in a loss of tonic contraction. On the other hand, PKC may also directly activate ERK1/2 to initiate MLC20 phosphorylation. The PKC inhibitor GF109203x has been shown to abrogate this PKC-mediated ERK activation in lymphatic muscle. In a parallel pathway, Substance P (SP) binding to neurokinin receptors NK1R and/or NK3R activates ERK1/2. Activation of p-ERK increases MLC20 phosphorylation, which is diminished upon inhibition of ERK1/2 with PD-98059. SP-mediated downstream signaling is blocked by the neurokinin receptor inhibitor NK1R (L703606) and/or NK3R (SB222200). Inhibition of MLCK activity by ML-7 decreases levels of phosphorylated forms of MLC20, and leads to a subsequent decrease in tonic contraction.
Paper: Emerging trends in the pathophysiology of lymphatic contractile function. Sanjukta Chakraborty, et al. Semin Cell Dev Biol. ;38:55-66. PMC4397138, Figure 3
Pathway figure: Emerging trends in the pathophysiology of lymphatic contractile function
